Organism: Homo sapiens

Regulation collected from pathway and interaction resources:
SRC (Proto-oncogene tyrosine-protein kinase Src) inhibits [this gene product] [ACSN, PhosphoSite, REACH, SIGNOR, iPTMnet, phosphoELM; PMID 15782139, 16371504, 16492141, 9278444, 9592087, 10502299, 28163245, 32859226]
CTNND1 (Catenin delta-1) activates [this gene product] [BioGRID, HINT, InnateDB, SIGNOR, Wang; PMID 24562000, 21357690, 33961781, 8660921, 14610055]
[this gene product] ([this gene product]) acts on [this gene product] [Baccin2019, CellChatDB, CellPhoneDB, Cellinker, NetPath; PMID 32196115, 19075000, 8120095]
PTPN1 (Tyrosine-protein phosphatase non-receptor type 1) inhibits [this gene product] [HPRD, SPIKE, Wang; PMID 11106648, 12377785, 9786960]
ARVCF (Splicing regulator ARVCF) activates [this gene product] [HPRD, SIGNOR; PMID 11058098, 14610055]
CTNND2 (Catenin delta-2) activates [this gene product] [HPRD, MPPI, SIGNOR, SPIKE; PMID 9971746, 14610055]
CDH1 (Cadherin-1) acts on [this gene product] [CellTalkDB, Fantom5, STRING, iTALK; PMID 32196115]
FCER2 (Low affinity immunoglobulin epsilon Fc receptor) acts on [this gene product] [CellPhoneDB, ICELLNET; PMID 35922511]
FGFR4 (Fibroblast growth factor receptor 4) acts on [this gene product] [HPRD, PhosphoPoint, Wang; PMID 9168198]
NCAN (Neurocan core protein) acts on [this gene product] [CellTalkDB, Fantom5, STRING, iTALK; PMID 32196115]
PAX6 (Paired box protein Pax-6) activates [this gene product] [SPIKE; PMID 19666824]
SOX2 (Transcription factor SOX-2) activates [this gene product] [SPIKE; PMID 19666824]
Signalling regulators without a cited paper, each activates [this gene product]: ABL1, ADAM10, BDNF, MET, MMP2, NTRK2, PSEN1 [Wang]
Signalling regulators without a cited paper, each inhibits [this gene product]: ADH1A, CDK5, ROBO1, SUCLA2 [Wang]
AR (Androgen receptor) induces transcription of [this gene product] [DoRothEA-A, GEREDB, HTRIdb, TFactS, TRRUST, DoRothEA confidence A; PMID 17297473, 18535113, 20610535]
SNAI2 (Zinc finger protein SNAI2) represses transcription of [this gene product] [ExTRI, NTNU.Curated, TRRUST, DoRothEA confidence D; PMID 21796367, 22833386, 23160379]
ZEB1 (Zinc finger E-box-binding homeobox 1) induces transcription of [this gene product] [ExTRI, GEREDB, NTNU.Curated; PMID 17615296, 18381457, 23160379]
SNAI1 (Zinc finger protein SNAI1) induces transcription of [this gene product] [ExTRI, TRRUST, DoRothEA confidence D; PMID 21796367, 23403951]
TWIST2 (Twist-related protein 2) represses transcription of [this gene product] [TRRUST, DoRothEA confidence D; PMID 19581928, 21796367]
CUX1 (Homeobox protein cut-like 1) induces transcription of [this gene product] [Pavlidis2021; PMID 19635798]
CUX1 (Protein CASP) induces transcription of [this gene product] [Pavlidis2021; PMID 19635798]
E2F4 (Transcription factor E2F4) regulates transcription of [this gene product] [HTRIdb; PMID 17531812]
FOSB+JUN complex represses transcription of [this gene product] [ExTRI, NTNU.Curated; PMID 19578744]
FOSB+JUNB complex represses transcription of [this gene product] [ExTRI, NTNU.Curated; PMID 19578744]
FOSB+JUND complex represses transcription of [this gene product] [ExTRI, NTNU.Curated; PMID 19578744]
FOSL1+JUN complex represses transcription of [this gene product] [ExTRI, NTNU.Curated; PMID 19578744]
FOSL1+JUNB complex represses transcription of [this gene product] [ExTRI, NTNU.Curated; PMID 19578744]
FOSL1+JUND complex represses transcription of [this gene product] [ExTRI, NTNU.Curated; PMID 19578744]
FOSL2+JUN complex represses transcription of [this gene product] [ExTRI, NTNU.Curated; PMID 19578744]
FOSL2+JUNB complex represses transcription of [this gene product] [ExTRI, NTNU.Curated; PMID 19578744]
FOSL2+JUND complex represses transcription of [this gene product] [ExTRI, NTNU.Curated; PMID 19578744]
FOS+JUN complex represses transcription of [this gene product] [ExTRI, NTNU.Curated; PMID 19578744]
FOS+JUNB complex represses transcription of [this gene product] [ExTRI, NTNU.Curated; PMID 19578744]
FOS+JUND complex represses transcription of [this gene product] [ExTRI, NTNU.Curated; PMID 19578744]
FOXP3 (Forkhead box protein P3) regulates transcription of [this gene product] [HTRIdb; PMID 20554955]
JUN complex represses transcription of [this gene product] [ExTRI, NTNU.Curated; PMID 19578744]
JUN (Transcription factor Jun) represses transcription of [this gene product] [ExTRI, NTNU.Curated; PMID 19578744]
JUNB complex represses transcription of [this gene product] [ExTRI, NTNU.Curated; PMID 19578744]
JUNB+JUND complex represses transcription of [this gene product] [ExTRI, NTNU.Curated; PMID 19578744]
JUND complex represses transcription of [this gene product] [ExTRI, NTNU.Curated; PMID 19578744]
JUN+JUNB complex represses transcription of [this gene product] [ExTRI, NTNU.Curated; PMID 19578744]
JUN+JUND complex represses transcription of [this gene product] [ExTRI, NTNU.Curated; PMID 19578744]
KLF4 (Krueppel-like factor 4) induces transcription of [this gene product] [ExTRI, NTNU.Curated; PMID 23451207]
KLF8 (Krueppel-like factor 8) represses transcription of [this gene product] [TRRUST, DoRothEA confidence D; PMID 20728449]
MSX2 (Homeobox protein MSX-2) represses transcription of [this gene product] [TRRUST, DoRothEA confidence D; PMID 21730974]
MTA3 (Metastasis-associated protein MTA3) induces transcription of [this gene product] [IntAct; PMID 26028330]
MZF1 (Myeloid zinc finger 1) induces transcription of [this gene product] [ExTRI, GEREDB, NTNU.Curated, TRRUST, DoRothEA confidence D; PMID 15541732]
NOTCH1 (Neurogenic locus notch homolog protein 1) induces transcription of [this gene product] [TFactS; PMID 16618740]
PAWR (PRKC apoptosis WT1 regulator protein) represses transcription of [this gene product] [GOA; PMID 25472717]
PPARG (Peroxisome proliferator-activated receptor gamma) represses transcription of [this gene product] [ExTRI, NTNU.Curated; PMID 21159608]
SATB2 (DNA-binding protein SATB2) induces transcription of [this gene product] [Pavlidis2021; PMID 28167342]
SMAD4 (SMAD family member 4) induces transcription of [this gene product] [ExTRI, NTNU.Curated, ReMap, DoRothEA confidence D; PMID 21397841]
SOX4 (Transcription factor SOX-4) induces transcription of [this gene product] [ExTRI, NTNU.Curated; PMID 23301048]
SOX5 (Transcription factor SOX-5) induces transcription of [this gene product] [ExTRI, NTNU.Curated; PMID 24607904]
SOX9 (Transcription factor SOX-9) induces transcription of [this gene product] [ExTRI, NTNU.Curated; PMID 11514554]
SP1 (Transcription factor Sp1) induces transcription of [this gene product] [ExTRI, TRRUST, DoRothEA confidence D; PMID 15541732]
SP3 (Transcription factor Sp3) represses transcription of [this gene product] [ExTRI, GEREDB, TRRUST, DoRothEA confidence D; PMID 15541732]
TWIST1 (Twist-related protein 1) induces transcription of [this gene product] [TRRUST, DoRothEA confidence D; PMID 21796367]
ZEB2 (Zinc finger E-box-binding homeobox 2) induces transcription of [this gene product] [ExTRI, NTNU.Curated; PMID 17615296]
hsa-miR-194-5p targets the mRNA of [this gene product] [miRTarBase, ncRDeathDB; PMID 20979124, 21845495, 25096247]
hsa-miR-124-3p targets the mRNA of [this gene product] [miRTarBase; PMID 27073840]
hsa-miR-145 targets the mRNA of [this gene product] [miRTarBase; PMID 22370644]
hsa-miR-194-3p targets the mRNA of [this gene product] [ncRDeathDB; PMID 25096247]
hsa-miR-199a-5p targets the mRNA of [this gene product] [miRTarBase; PMID 25041364]
hsa-miR-218 targets the mRNA of [this gene product] [miRTarBase; PMID 24705471]
hsa-miR-34c-3p targets the mRNA of [this gene product] [miRTarBase; PMID 32586280]
hsa-miR-451a targets the mRNA of [this gene product] [ncRDeathDB; PMID 25550801]
hsa-miR-451b targets the mRNA of [this gene product] [ncRDeathDB; PMID 25550801]
Small molecules without a cited paper, each acts on [this gene product]: 126941 [CancerDrugsDB]
BANCR acts on [this gene product] [ncRDeathDB; PMID 24655544]
Phosphorylation at Tyr820 by SRC [PhosphoSite]
Phosphorylation at Tyr852 by SRC [KEA, PhosphoSite, SIGNOR, phosphoELM; PMID 10502299, 16371504]
Phosphorylation at Tyr860 by SRC [PhosphoSite, REACH, SIGNOR; PMID 16371504, 32859226]
Phosphorylation at Tyr884 by SRC [KEA, PhosphoSite, SIGNOR, phosphoELM; PMID 10502299, 16371504]
Phosphorylation at Tyr886 by SRC [PhosphoSite, SIGNOR; PMID 16371504]
Binding partners, no direction known: CREBBP [BioGRID, HPRD; PMID 13678586]; CTNNA1 [HPRD, SPIKE, Wang; PMID 12604612]; GRIK1 [CA1, Cui2007, Wang; PMID 12151522]; JUP [HINT, HPRD, NetPath, Wang; PMID 17098867, 7650039, 12604612, 1639850, 8074697, 8120095]

Intercellular roles and location: adhesion, cell adhesion, cell surface, cell surface ligand, intracellular, plasma membrane, plasma membrane transmembrane, receptor, transmembrane, transmembrane predicted
NetPath pathways: Brain-derived neurotrophic factor (BDNF); Epidermal growth factor receptor (EGFR); Wnt

Target: CDH2
Identifier: P19022
Protein name: Cadherin-2